Reaction: oligosaccharide exo beta-(1,3)-N-acetyllactosamine hydrolase (non-reducing end)
KEGG reaction R13436

Equation
nLc4 + H2O <=> N-Acetyllactosamine + Lactose

Compounds
H2O (C00001, H2O)

Enzymes
N-acetyllactosaminidase (EC 3.2.1.227)
